# POU3F1 (POU class 3 homeobox 1)

Organism: Homo sapiens
Source: TRRUST v2
Content: regulatory links found by sentence-based text mining and checked by hand

Targets, direction not stated (1):
- GNRH1 (gonadotropin releasing hormone 1): PMID 9032292
